CYS1 (cystin 1)
Homo sapiens, CollecTRI2

Regulator class: transcription cofactor
Content: signed links from curated resources and from text mining of abstracts (ExTRI2); counts in brackets are statements of an increase or a decrease

Activated targets (15):
- AQP2 (aquaporin 2): ExTRI2; PMID 10322639
- AQP3 (aquaporin 3 (Gill blood group)): ExTRI2; PMID 10322639
- C3 (complement C3): ExTRI2; PMID 17960140
- CD14 (CD14 molecule): ExTRI2 (2 up, 0 down); PMID 20555320
- CDKN1A (cyclin dependent kinase inhibitor 1A): ExTRI2; PMID 15673290, 21465620
- CDKN1B (cyclin dependent kinase inhibitor 1B): ExTRI2; PMID 15673290, 21465620
- CUX1 (cut like homeobox 1): ExTRI2 (2 up, 0 down); PMID 15673290, 8840273, 21465620, 11969263
- ERBB4 (erb-b2 receptor tyrosine kinase 4): ExTRI2; PMID 24670412
- FOS (Fos proto-oncogene, AP-1 transcription factor subunit): ExTRI2; PMID 1506416
- HIF1A (hypoxia inducible factor 1 subunit alpha): ExTRI2; PMID 21270095
- LAMB1 (laminin subunit beta 1): ExTRI2; PMID 2160557
- MAPK8 (mitogen-activated protein kinase 8): ExTRI2; PMID 28877884
- MYC (MYC proto-oncogene, bHLH transcription factor): ExTRI2; PMID 34521872
- PKHD1 (PKHD1 ciliary IPT domain containing fibrocystin/polyductin): ExTRI2; PMID 37318790
- UGCG (UDP-glucose ceramide glucosyltransferase): ExTRI2; PMID 7806975

Repressed targets (3):
- HSD17B8 (hydroxysteroid 17-beta dehydrogenase 8): ExTRI2 (1 up, 2 down); PMID 7977782, 9806346, 11165015
- EGF (epidermal growth factor): ExTRI2; PMID 11004214
- HSD11B1 (hydroxysteroid 11-beta dehydrogenase 1): ExTRI2 (1 up, 1 down); PMID 8940387

Targets with no sign in the literature, given a positive sign by the database's default rules (5):
- CDK4 (cyclin dependent kinase 4): ExTRI2; PMID 28877884
- KIF12 (kinesin family member 12): ExTRI2; PMID 19005009
- LGALS3 (galectin 3): ExTRI2; PMID 17148658
- SERPINA6 (serpin family A member 6): ExTRI2; PMID 8039711
- TNC (tenascin C): ExTRI2; PMID 10395999
